Curated chemical-gene interactions, Comparative Toxicogenomics Database
Organism: Rattus norvegicus

Effects on cell and tissue processes:
- the compound results in decreased creatine kinase activity, in Cerebral Cortex, Cytoplasm (PMID 20809551)
- the compound results in decreased creatine kinase activity, in Cerebral Cortex, Mitochondria (PMID 20809551)
- the compound results in decreased creatine kinase activity, in Cerebellum, Cytoplasm (PMID 20809551)
- the compound results in decreased creatine kinase activity, in Cerebellum, Mitochondria (PMID 20809551)
- [the compound results in decreased creatine kinase activity] which results in decreased phosphocreatine catabolic process, in Cerebral Cortex, Cytoplasm (PMID 20809551)
- [the compound results in decreased creatine kinase activity] which results in decreased phosphocreatine catabolic process, in Cerebral Cortex, Mitochondria (PMID 20809551)
- [the compound results in decreased creatine kinase activity] which results in decreased phosphocreatine catabolic process, in Cerebellum, Cytoplasm (PMID 20809551)
- [the compound results in decreased creatine kinase activity] which results in decreased phosphocreatine catabolic process, in Cerebellum, Mitochondria (PMID 20809551)
- Glutathione inhibits the reaction [the compound results in decreased creatine kinase activity], in Cerebral Cortex, Cytoplasm (PMID 20809551)
- Glutathione inhibits the reaction [the compound results in decreased creatine kinase activity], in Cerebral Cortex, Mitochondria (PMID 20809551)
- Glutathione inhibits the reaction [the compound results in decreased creatine kinase activity], in Cerebellum, Cytoplasm (PMID 20809551)
- Glutathione inhibits the reaction [the compound results in decreased creatine kinase activity], in Cerebellum, Mitochondria (PMID 20809551)
- Glutathione inhibits the reaction [[the compound results in decreased creatine kinase activity] which results in decreased phosphocreatine catabolic process], in Cerebral Cortex, Cytoplasm (PMID 20809551)
- Glutathione inhibits the reaction [[the compound results in decreased creatine kinase activity] which results in decreased phosphocreatine catabolic process], in Cerebral Cortex, Mitochondria (PMID 20809551)
- Glutathione inhibits the reaction [[the compound results in decreased creatine kinase activity] which results in decreased phosphocreatine catabolic process], in Cerebellum, Cytoplasm (PMID 20809551)
- Glutathione inhibits the reaction [[the compound results in decreased creatine kinase activity] which results in decreased phosphocreatine catabolic process], in Cerebellum, Mitochondria (PMID 20809551)

Compound: 3-butyl-1-phenyl-2-(phenyltelluro)oct-2-en-1-one (MeSH C540925)
